Organism: Homo sapiens
Source: PhosphoSitePlus regulatory sites

Modified sites with a known effect (11):
- S480 phosphorylation: PPPEDSDsGSDSDYE | function: phosphorylation | process: signaling pathway regulation | note: ERK1/2 phosphorylation, MAPK pathway activation | PMID 23711376
- S482 phosphorylation: PEDSDSGsDSDYEHY | function: phosphorylation | process: signaling pathway regulation | note: ERK1/2 phosphorylation, MAPK pathway activation | PMID 23711376
- S484 phosphorylation: DSDSGSDsDYEHYDF | function: phosphorylation | process: signaling pathway regulation | note: ERK1/2 phosphorylation, MAPK pathway activation | PMID 23711376
- S505 phosphorylation: ALTTFYNsQRHRVTD | function: phosphorylation | process: signaling pathway regulation | note: ERK1/2 phosphorylation, MAPK pathway activation | PMID 23711376
- S560 phosphorylation: GPQYHPRsNSESSTS | function: phosphorylation | process: signaling pathway regulation | note: ERK1/2 phosphorylation, MAPK pathway activation | PMID 23711376
- S562 phosphorylation: QYHPRSNsESSTSSG | function: phosphorylation | process: signaling pathway regulation | note: ERK1/2 phosphorylation, MAPK pathway activation | PMID 23711376
- S565 phosphorylation: PRSNSESsTSSGEDY | function: phosphorylation | process: signaling pathway regulation | note: ERK1/2 phosphorylation, MAPK pathway activation | PMID 23711376
- S567 phosphorylation: SNSESSTsSGEDYCN | function: phosphorylation | process: signaling pathway regulation | note: ERK1/2 phosphorylation, MAPK pathway activation | PMID 23711376
- S568 phosphorylation: NSESSTSsGEDYCNS | function: phosphorylation | process: signaling pathway regulation | note: ERK1/2 phosphorylation, MAPK pathway activation | PMID 23711376
- Y629 phosphorylation: STSSGEWyQNFQPPP | function: activity, induced; molecular association, regulation | protein binding: SLP76 (induced); GRB2 (induced); GADS (induced); TSAd (induced) | PMID 27896837; 28289074
- Y662 phosphorylation: DSTDNDDyDDISAA_ | function: activity, induced; molecular association, regulation | protein binding: SLP76 (induced); GADS (induced) | PMID 28289074

Protein: CD6 (CD6 molecule)
Protein type: Cell surface; Membrane protein, integral
UniProt: P30203
